Organism: Homo sapiens

Complexes listed under this subunit:
[this subunit], CR1 [KEGG-MEDICUS]
[this subunit] x2 [PDB; PDB:1ojv, PDB:1ojy, PDB:1ok9, PDB:1ok3, PDB:1ojw, PDB:1ok1, PDB:1ok2, PDB:1h03]

Subunit: CD55